Data on one enzyme class from the literature (BRENDA)
Reaction: S-adenosyl-L-methionine + uracil1498 in 16S rRNA = S-adenosyl-L-homocysteine + N3-methyluracil1498 in 16S rRNA

Reaction and mechanism:
- S-adenosyl-L-methionine + uracil1498 in 16S rRNA = S-adenosyl-L-homocysteine + N3-methyluracil1498 in 16S rRNA (structure-function relationship and catalytic mechanism, overview); Escherichia coli [Zhang 2012]

Natural substrates and products:
- S-adenosyl-L-methionine + uracil1498 in 16S rRNA -> S-adenosyl-L-homocysteine + N3-methyluracil1498 in 16S rRNA; Escherichia coli, Mycobacterium tuberculosis, Pseudomonas aeruginosa [Basturea 2006, Kumar 2014, Gutierrez 2013]
- S-adenosyl-L-methionine + uracil1498 in 16S rRNA -> S-adenosyl-L-homocysteine + N3-methyluracil1498 in 16S rRNA (RsmE requires a highly structured ribonucleoprotein particle (a fully assembled 30S ribosome subunit) as a substrate for methylation, and this methylation occurs late during 30S ribosome assembly); Escherichia coli [Zhang 2012]
- S-adenosyl-L-methionine + uracil1498 in 16S rRNA -> S-adenosyl-L-homocysteine + N3-methyluracil1498 in 16S rRNA (activity is dependent on a fully assembled 30 S ribosome subunit); Escherichia coli [Basturea 2007]

Substrates and products:
- S-adenosyl-L-methionine + uracil1498 in 16S rRNA -> S-adenosyl-L-homocysteine + N3-methyluracil1498 in 16S rRNA; Escherichia coli [Zhang 2012]
- S-adenosyl-L-methionine + uracil1498 in 16S rRNA -> S-adenosyl-L-homocysteine + N3-methyluracil1498 in 16S rRNA (small ribosome subunits obtained from an RsmE deletion strain can be methylated by purified RsmE, neither 70S ribosomes nor 50S subunits are active. 16S rRNA obtained from the mutant strain, synthetic 16S rRNA, and 3' minor domain RNA are all very poor or inactive as substrates. 30S particles partially depleted of proteins by treatment with high concentrations of LiCl or in vitro reconstituted intermediate particles also show little or no methyl acceptor activity. RsmE requires a highly structured ribonucleoprotein particle as a substrate for methylation); Escherichia coli [Basturea 2007]
- S-adenosyl-L-methionine + uracil1498 in 16S rRNA -> S-adenosyl-L-homocysteine + N3-methyluracil1498 in 16S rRNA (the enzyme is highly specific for U1498 in 16S rRNA. The purified enzyme is able to incorporate methyl groups from S-adenosyl-L-methionine into 30S particles purified from the mutant strain but not into 30S particles purified from wild type. Approximately one methyl group could be incorporated per mutant 30S subunit at high levels of enzyme); Escherichia coli [Basturea 2006]

Cofactors:
- S-adenosyl-L-methionine (one molecule bound per subunit of the enzyme homodimer); Escherichia coli [Zhang 2012]

Metals and ions:
- Mg2+ (most active in the presence of 1015 mM Mg2+ at pH 79. At 30 mM Mg2+ optimal activity is reduced by 60%. In the presence of spermidine, Mg2+ is not required for activity. Activity could be restored up to 60% of that with Mg2+ by addition of spermidine at 30 mM); Escherichia coli [Basturea 2007]
- Mg2+ (required); Escherichia coli [Zhang 2012]
- NH4+ (most active in the presence of 100 mM NH4Cl at pH 79); Escherichia coli [Basturea 2007]

Activators (+):
- spermidine (in the presence of spermidine, Mg2+ is not required for activity. Activity could be restored up to 60% of that with Mg2+ by addition of spermidine at 30 mM); Escherichia coli [Basturea 2007]

Inhibitors (-):
- EDTA (10 mM, complete inhibition); Escherichia coli [Basturea 2007]

KM:
- thermodynamics of S-adenosyl-L-methionine binding by RsmE, thermodynamic analysis, overview; Escherichia coli [Zhang 2012]
- 0.002 mM for uracil1498 in 16S rRNA (pH 7.0, 37°C, the Km-value for 16S rRNA is measured as a Km for the physiological substrate, 30S ribosomal subunit); Escherichia coli [Basturea 2007]
- 0.0267 mM for S-adenosyl-L-methionine (pH 7.0, 37°C); Escherichia coli [Basturea 2007]

kcat:
- 0.0007 s-1 for S-adenosyl-L-methionine (pH 7.0, 37°C); Escherichia coli [Basturea 2007]
- 0.0013 s-1 for uracil1498 in 16S rRNA (pH 7.0, 37°C, the Km-value for 16S rRNA is measured as a Km for the physiological substrate, 30S ribosomal subunit); Escherichia coli [Basturea 2007]

Function:
- RsmE forms a flexible dimeric conformation that is essential for substrate binding. RsmE-S-adenosyl-L-methionine-uridylic acid complex modeling and substrate binding structure, overview. The MTase domain of one subunit in dimeric RsmE is responsible for binding of one S-adenosyl-L-methionine molecule and catalytic process while the PUA-like domain in the other subunit is mainly responsible for recognition of one substrate molecule, the ribosomal RNA fragment and ribosomal protein complex. The methylation process is required by collaboration of both subunits, and dimerization is functionally critical for catalysis. Molecular replacement of crystal structure, PDB ID 1VHY; Escherichia coli [Zhang 2012]
- evolution (RsmE is the founding member of a RNA methyltransferase family responsible for N3-methylation of U1498 in 16S ribosomal RNA. It is well conserved across bacteria and plants and may play an 30 important role in ribosomal intersubunit communication); Escherichia coli [Zhang 2012]
- malfunction (a yggJ deletion strain lacks the methyl group at U1498 as well as the specific methyltransferase activity. The deletion strain is unaffected in exponential growth in rich or minimal media at multiple temperatures, but it is defective when grown in competition with isogenic wild-type cells); Escherichia coli [Basturea 2006]
- physiological function (RsmE is responsible for methylation of U1498 in 16S ribosomal RNA in Escherichia coli); Escherichia coli [Zhang 2012]

Variants:
- the deletion of critical residues at the C-terminus of Rv2372c leads to an inability of the protein to form stable dimers and to abolition of the methyltransferase activity; Mycobacterium tuberculosis [Kumar 2014]

Subunits:
- the methylation process is required by collaboration of both subunits, and dimerization is functionally critical for catalysis. Molecular replacement of crystal structure, PDB ID 1VHY. Structural comparisons of N-terminal and C-terminal domains of RsmE with related proteins, overview; Escherichia coli [Zhang 2012]
- x * 29000, SDS-PAGE; Escherichia coli [Basturea 2006]
- dimer (forms dimers in solution); Escherichia coli [Basturea 2007]
- dimer (x-ray crystallography); Mycobacterium tuberculosis [Kumar 2014]
- homodimer (the crystal structure in monomer shows that RsmE consists of two distinct but structurally related domains: the pseudouridine synthases and archaeosine-specific transglycosylasess-like RNA recognition and binding domain, PUA, and the conserved MTase domain with a deep trefoil knot); Escherichia coli [Zhang 2012]

Molecular weight:
- 29000 Da (x * 29000, SDS-PAGE); Escherichia coli [Basturea 2006]
- 50000 Da (gel filtration); Escherichia coli [Basturea 2007]

pH optimum:
- 7 (assay at); Escherichia coli [Basturea 2006, Basturea 2007]
- 7.5 (assay at); Escherichia coli [Zhang 2012]

Temperature optimum:
- 37 °C (assay at); Escherichia coli [Basturea 2006, Basturea 2007, Zhang 2012]

Crystal structure:
- sitting drop vapor diffusion method at room temperature, 0.15 M potassium thiocyanate and 24% w/v PEG monomethyl ether 2000, 3-4 days, crystal soaking in S-adenosyl-L-methionine solution or cocrystallization of enzyme and cofactor are not successful, X-ray diffraction structure determination and analysis at 2.25 A resolution, molecular replacement; Escherichia coli [Zhang 2012]
- sitting drop vapor diffusion method, using 100 mM Tris-HCl pH 8.0, 1.5 M potassium acetate, at 24°C; Mycobacterium tuberculosis [Kumar 2014]

Cloning:
- cloned as a N-terminal His-tag fusion protein, which allows easy purification, purified recombinant YggJ specifically methylates m3U1498 in vitro; Escherichia coli [Basturea 2006]
- expressed in Escherichia coli BL21 (DE3) and RsmE-deleted Escherichia coli KL16 cells; Mycobacterium tuberculosis [Kumar 2014]

Purification:
- Ni-NTA column chromatography and Mono S column chromatography; Mycobacterium tuberculosis [Kumar 2014]

Enzyme: EC 2.1.1.193: 16S rRNA (uracil1498-N3)-methyltransferase.
Class: Transferases > Transferring one-carbon groups > Methyltransferases
Synonyms: 16S rRNA methyltransferase, DUF558 protein, m3U1498 specific methyltransferase, PA0419, RsmE, Rv2372c, YggJ
Protein:
- PA0419 (Q9I694); Pseudomonas aeruginosa [Gutierrez 2013]
- rsmE (P0AGL7); Escherichia coli [Basturea 2007]
- rsmE (P0AGL7) (gene rsmE); Escherichia coli [Zhang 2012]
- rsmE (P0AGL7) (the gene is well-conserved across bacteria and plants); Escherichia coli [Basturea 2006]
- rsmE (P9WGX1); Mycobacterium tuberculosis [Kumar 2014]
Names used:
- 16S rRNA methyltransferase; Escherichia coli [Zhang 2012]
- DUF558 protein; Escherichia coli [Basturea 2006]
- m3U1498 specific methyltransferase; Escherichia coli [Basturea 2006]
- PA0419; Pseudomonas aeruginosa [Gutierrez 2013]
- RsmE; Escherichia coli, Mycobacterium tuberculosis, Pseudomonas aeruginosa [Basturea 2006, Basturea 2007, Zhang 2012, Kumar 2014, Gutierrez 2013]
- Rv2372c; Mycobacterium tuberculosis [Kumar 2014]
- YggJ; Escherichia coli [Basturea 2006]

References:
[Basturea 2006] Basturea, G.N.; Rudd, K.E.; Deutscher, M.P. Identification and characterization of RsmE, the founding member of a new RNA base methyltransferase family (2006), RNA, 12, 426-434.
[Basturea 2007] Basturea, G.N.; Deutscher, M.P. Substrate specificity and properties of the Escherichia coli 16S rRNA methyltransferase, RsmE (2007), RNA, 13, 1969-1976.
[Zhang 2012] Zhang, H.; Wan, H.; Gao, Z.Q.; Wei, Y.; Wang, W.J.; Liu, G.F.; Shtykova, E.V.; Xu, J.H.; Dong, Y.H. Insights into the catalytic mechanism of 16S rRNA methyltransferase RsmE (m3U1498) from crystal and solution structures (2012), J. Mol. Biol., 423, 576-589.
[Kumar 2014] Kumar, A.; Kumar, S.; Taneja, B. The structure of Rv2372c identifies an RsmE-like methyltransferase from Mycobacterium tuberculosis (2014), Acta Crystallogr. Sect. D, 70, 821-832.
[Gutierrez 2013] Gutierrez, B.; Douthwaite, S.; Gonzalez-Zorn, B. Indigenous and acquired modifications in the aminoglycoside binding sites of Pseudomonas aeruginosa rRNAs (2013), RNA Biol., 10, 1324-1332.